Msh5 (MGI:MGI:1329021)
Organism: Mus musculus
Type: Gene Ontology causal activity model

Annotated activities:
- Msh5 acts causally upstream of or within homologous chromosome pairing at meiosis [PMID 10809667]
- Msh5 acts causally upstream of or within meiosis I [PMID 10809667]
- Msh5 acts causally upstream of or within homologous chromosome pairing at meiosis (occurs in spermatocyte) [PMID 15467367]
- Msh5 acts causally upstream of or within homologous chromosome pairing at meiosis (occurs in oocyte) [PMID 15467367]
- Msh5 acts causally upstream of or within female gamete generation [PMID 15640358]
Other statements:
- Msh5 (located in synaptonemal complex (part of spermatocyte; part of testis)) [PMID 16260499]